Tetrahydrofolate biosynthesis in Mycobacterium leprae (strain TN)

Class: Cofactor biosynthesis

Sub-pathway: 2-amino-4-hydroxy-6-hydroxymethyl-7,8-dihydropteridine diphosphate from 7,8-dihydroneopterin triphosphate
Step 3 of 4: Dihydroneopterin aldolase, gene folB (ML0225), UniProt O69529, EC 4.1.2.25, 5.1.99.8, 1.13.11.81
  7,8-dihydroneopterin = 6-hydroxymethyl-7,8-dihydropterin + glycolaldehyde [RHEA:10540]
  7,8-dihydroneopterin = 7,8-dihydromonapterin [RHEA:45328]
  7,8-dihydroneopterin + O2 = 7,8-dihydroxanthopterin + glycolaldehyde + formate + H(+) [RHEA:45332]
Step 4 of 4: 2-amino-4-hydroxy-6-hydroxymethyldihydropteridine pyrophosphokinase, gene folK (ML0226), UniProt O69528, EC 2.7.6.3
  6-hydroxymethyl-7,8-dihydropterin + ATP = (7,8-dihydropterin-6-yl)methyl diphosphate + AMP + H(+) [RHEA:11412]
  Function: Catalyzes the transfer of pyrophosphate from adenosine triphosphate (ATP) to 6-hydroxymethyl-7,8-dihydropterin, an enzymatic step in folate biosynthesis pathway.
  Evidence for the pathway: by similarity

Sub-pathway: 7,8-dihydrofolate from 2-amino-4-hydroxy-6-hydroxymethyl-7,8-dihydropteridine diphosphate and 4-aminobenzoate
Step 1 of 2: Dihydropteroate synthase, gene folP1 (ML0224), UniProt P0C0X1, EC 2.5.1.15
  (7,8-dihydropterin-6-yl)methyl diphosphate + 4-aminobenzoate = 7,8-dihydropteroate + diphosphate [RHEA:19949] PMID:10542185
  Cofactors: Mg(2+)
  Regulation: Is potently inhibited by the sulfone dapsone and the two sulfonamides sulfamethoxazole and sulfamethoxypyridazine, with Kis in the range of 12 to 32 nM. To a lesser extent, is also inhibited by p-aminosalicylate (PAS).
  Function: Catalyzes the condensation of para-aminobenzoate (pABA) with 6-hydroxymethyl-7,8-dihydropterin diphosphate (DHPt-PP) to form 7,8-dihydropteroate, the immediate precursor of folate derivatives.
  Evidence for the pathway: curator inference (PMID:10542185)

Sub-pathway: 5,6,7,8-tetrahydrofolate from 7,8-dihydrofolate
Step 1 of 1: Dihydrofolate reductase, gene folA (ML1518), UniProt Q9CBW1, EC 1.5.1.3
  (6S)-5,6,7,8-tetrahydrofolate + NADP(+) = 7,8-dihydrofolate + NADPH + H(+) [RHEA:15009]
  Function: Key enzyme in folate metabolism. Catalyzes an essential reaction for de novo glycine and purine synthesis, and for DNA precursor synthesis (By similarity).
